Reaction class: C1a-C1a:N1a+*-*+S2a:*-*
KEGG reaction class RC02985 (atom-type changes at the reaction centre, the different atoms and the matched atoms)

## Substrate-product pairs
- Methylamine / 2-(Methylthio)ethanesulfonate

## Reactions
- Methylamine + Coenzyme M <=> Ammonia + 2-(Methylthio)ethanesulfonate (R09998)

## Pathways
- Methane metabolism (rn00680)
- Metabolic pathways (rn01100)
- Microbial metabolism in diverse environments (rn01120)
- Carbon metabolism (rn01200)

## Orthologs
- [methyl-Co(III) methylamine-specific corrinoid protein]:coenzyme M methyltransferase [EC:2.1.1.247] (K14082)
- methylamine---corrinoid protein Co-methyltransferase [EC:2.1.1.248] (K16176)
- monomethylamine corrinoid protein (K16177)
